Organism: Homo sapiens

Regulation collected from pathway and interaction resources:
E2F4 (Transcription factor E2F4) regulates transcription of [this gene product] [HTRIdb; PMID 17531812]
Binding partners, no direction known: IKBKG [InnateDB, Lit-BM-17; PMID 20098747]

Intercellular roles and location: intracellular

Target: SCLT1
Identifier: Q96NL6
Protein name: Sodium channel and clathrin linker 1